Organism: Homo sapiens
Modification: phosphorylation

Substrates and sites (the sources may list a subunit or partner of the modifying enzyme):
- AKT1: Ser473 [HPRD, PhosphoSite, phosphoELM]

Enzyme: PIKFYVE
Protein name: 1-phosphatidylinositol 3-phosphate 5-kinase